Organism: Homo sapiens

Regulation collected from pathway and interaction resources:
AR (Androgen receptor) regulates transcription of [this gene product] [HTRIdb; PMID 20610535]
Binding partners, no direction known: ATP10A [HINT, IntAct; PMID 25947375, 31571211]; ATP11A [HINT, IntAct; PMID 21914794, 25947375, 31571211, 33961781]; ATP11C [HINT, IntAct; PMID 21914794, 31571211, 32493773, 32997992, 33961781, 34922944]; ATP8A1 [BioGRID, HINT, IntAct; PMID 23269685, 20947505, 20961850, 21914794, 31416931]; ATP8B1 [HINT, IntAct; PMID 19731236, 20947505, 20961850, 21914794, 25947375, 35349344, 35416773, 37980352]; ATP8B2 [HINT, IntAct; PMID 20947505, 20961850]; ATP8B4 [HINT, IntAct; PMID 20947505, 20961850]

Intercellular roles and location: cell surface, intracellular, plasma membrane, receptor, transmembrane, transporter

Target: TMEM30A
Identifier: Q9NV96
Protein name: Cell cycle control protein 50A